Network visualization of the calcium signaling pathway with expression and GWAS information
Novel methods for integration and visualization of genomics and genetics data in Alzheimer’s disease. Nathan A. Bihlmeyer, et al. Alzheimers Dement. 2019 Jun;15(6):788-798. PMC6664293, F4

Network visualization of the calcium signaling pathway with expression and GWAS information. Each bubble is a gene and is colored by its fold change in differential expression analysis of AD versus normal defined using the composite clinical and neuropathological scores (CpDxLow) in the ROSMAP dorsolateral prefrontal cortex RNA-Seq data; the size indicates significance. Edges are protein or pathway interactions. The black text labels indicate significance of the locus computed using GWiS from the IGAP meta-analysis; the size indicates the magnitude of the significance log10 (P value). The blue labels are differentially expressed genes without significant GWiS results. GWAS, genome-wide association studies; AD, Alzheimer’s disease; IGAP, International Genomics of Alzheimer’s Project; ROSMAP, Religious Orders Study and Memory and Aging Project; GWiS, Gene-Wide Significance.

Automatic matches of the figure's words to Homo sapiens gene names (unchecked): ITPKB, PDE1C, PLCB3, SLC8A2, PLCE1, CALML3, PPP3R1, TAC1, SLC8A3, ADRA1B, PLCB1, TAC3, CAMK4, PPP3CB, GNA14, ADRA1D, MYLK3, PPP3CA, TACR1, GRM1, PDE1A, TACR2, MYLK2, CHRM3, PRKCG, TRPC1, CAMK2D, LTB4R2, NOS1, CHRM2, GRPR, CCKAR, PHKG2, NOS2, GRIN2D, HTR2A, CCK, PRKCB, P2RX6, PTGER1, CACNA1D, HTR6, P2RX1, PRKACA, RYR2, CCKBR, ATP2B1, GNAL, CD38, CACNA1S, P2RX2, CACNA1E, PRKACB, HTR4, HRH2, ADCY1, ATP2A2, AGTR1, ADCY7, TOMM40, PRKX, VDAC2, PDGFRB, SLC25A6, VDAC3, ERBB3, PPID, VDAC1, SLC25A4, SLC8A1, PDE1B, CACNA1C, GRIA1, P2RX5, CACNA1A, DRD5
